MNXR203410: reaction in the MetaNetX namespace

Reaction: L-alanine (MNXM1105732) + H(+) (MNXM1) = CO2 (MNXM13) + ethylamine (MNXM924)
Mass and charge balanced.

The same reaction in each source database:
- Rhea 81707: L-alanine + H(+) = ethylamine + CO2
